A compound

[Properties]
* Formula: C27H35N9O15P2
* Exact mass: 787.1728
* Mol weight: 787.57

[Reactions]
* Succinate + FAD <=> this compound + Fumarate (R00408)
* Sucrose + FAD <=> 3-Ketosucrose + this compound (R00807, EC 1.1.99.13)
* sn-Glycerol 3-phosphate + FAD <=> Glycerone phosphate + this compound (R00848, EC 1.1.5.3)
* Butanoyl-CoA + FAD <=> this compound + Crotonoyl-CoA (R01175, EC 1.3.3.6, 1.3.8.1)
* (S)-Malate + FAD <=> Oxaloacetate + this compound (R01257, EC 1.1.5.4)
* Palmitoyl-CoA + FAD <=> trans-Hexadec-2-enoyl-CoA + this compound (R01279, EC 1.3.3.6, 1.3.8.7)
* D-Gluconic acid + FAD <=> 2-Keto-D-gluconic acid + this compound (R01741, EC 1.1.99.3)
* L-Pipecolate + FAD <=> this compound + (S)-2,3,4,5-Tetrahydropyridine-2-carboxylate (R02205, EC 1.5.99.3)
* Glutaryl-CoA + FAD <=> this compound + Crotonoyl-CoA + CO2 (R02487, EC 1.3.8.6)
* D-Sorbitol + FAD <=> this compound + L-Sorbose (R02925, EC 1.1.99.21)
* Sphinganine + FAD <=> this compound + Sphingosine (R02979, EC 1.3.99.-)
* 2-Hydroxyglutarate + FAD <=> 2-Oxoglutarate + this compound (R03534, EC 1.1.99.2)
* 5,10-Methylenetetrahydrofolate + tRNA containing uridine at position 54 + this compound <=> Tetrahydrofolate + tRNA containing ribothymidine at position 54 + FAD (R03704, EC 2.1.1.74)
* Octanoyl-CoA + FAD <=> trans-Oct-2-enoyl-CoA + this compound (R03777, EC 1.3.3.6, 1.3.8.7)
* Lauroyl-CoA + FAD <=> 2-trans-Dodecenoyl-CoA + this compound (R03857, EC 1.3.3.6, 1.3.8.7)
* Chenodeoxycholate + this compound <=> Lithocholic acid + FAD + H2O (R03978)
* Tetradecanoyl-CoA + FAD <=> trans-Tetradec-2-enoyl-CoA + this compound (R03990, EC 1.3.3.6, 1.3.8.7)
* 3-Dehydrosphinganine + FAD <=> 3-Ketosphingosine + this compound (R04092)
* 3-Methylbutanoyl-CoA + FAD <=> 3-Methylcrotonyl-CoA + this compound (R04095, EC 1.3.8.4, 1.3.8.7)
* 3alpha,7alpha-Dihydroxy-5beta-cholestanoyl-CoA + FAD <=> (24E)-3alpha,7alpha-Dihydroxy-5beta-cholest-24-enoyl-CoA + this compound (R04547, EC 1.3.99.-)
* 3alpha,7alpha,12alpha-Trihydroxy-5beta-cholestanoyl-CoA + FAD <=> (24E)-3alpha,7alpha,12alpha-Trihydroxy-5beta-cholest-24-enoyl-CoA + this compound (R04592, EC 1.3.99.-)
* Hexanoyl-CoA + FAD <=> trans-Hex-2-enoyl-CoA + this compound (R04751, EC 1.3.3.6, 1.3.8.1)
* Decanoyl-CoA + FAD <=> trans-Dec-2-enoyl-CoA + this compound (R04754, EC 1.3.3.6, 1.3.8.7)
* 2,5-Dichlorohydroquinone + this compound + Oxygen <=> 5-Chloro-2-hydroxy-p-benzoquinone + FAD + H2O + Cl- (R05446, EC 1.14.14.-)
* 2,4,5-Trichlorophenol + this compound + Oxygen <=> 2,5-Dichloro-p-benzoquinone + FAD + H2O + Cl- (R05447, EC 1.14.14.-)
* 2,4,6-Trichlorophenol + this compound + Oxygen <=> 2,6-Dichloro-p-benzoquinone + FAD + H2O + Cl- (R05449, EC 1.14.14.173, 1.14.14.-)
* Styrene + this compound + Oxygen <=> (S)-2-Phenyloxirane + FAD + H2O (R05488, EC 1.14.14.11)
* 3-(2-Hydroxyphenyl)propanoate + ATP + CoA + FAD + NAD+ <=> Salicylate + AMP + Diphosphate + this compound + Acetyl-CoA + NADH + H+ (R05537)
* Sucrose + FAD <=> 3-Ketosucrose + this compound (R06233, EC 1.1.99.13)
* 2-Naphthoic acid + this compound + Oxygen <=> 1-Hydroxy-2-naphthoate + FAD + H2O (R06902)
* Adipyl-CoA + FAD <=> 5-Carboxy-2-pentenoyl-CoA + this compound (R06943, EC 1.3.99.-)
* Deoxycholic acid + FAD + H2O <=> Cholic acid + this compound (R07220)
* 4,4'-Diapophytoene + 3 FAD <=> 4,4'-Diaponeurosporene + 3 this compound (R07653, EC 1.3.8.2)
* OPC8-CoA + FAD <=> trans-2-Enoyl-OPC8-CoA + this compound (R07888, EC 1.3.3.6)
* OPC6-CoA + FAD <=> trans-2-Enoyl-OPC6-CoA + this compound (R07892, EC 1.3.3.6)
* OPC4-CoA + FAD <=> trans-2-Enoyl-OPC4-CoA + this compound (R07896, EC 1.3.3.6)
* 5-Methylhex-4-enoyl-CoA + FAD <=> (2E)-5-Methylhexa-2,4-dienoyl-CoA + this compound (R08092, EC 1.3.99.-)
* AMP + Sulfite + FAD <=> Adenylyl sulfate + this compound (R08553, EC 1.8.99.2)
* Anthranilate + this compound + Oxygen <=> 3-Hydroxyanthranilate + FAD + H2O (R09517, EC 1.14.14.8)
* FAD + NADPH + H+ <=> this compound + NADP+ (R09520, EC 1.5.1.30, 1.5.1.45)
* L-Tryptophan + this compound + Cl- + Oxygen + H+ <=> 7-Chloro-L-tryptophan + FAD + 2 H2O (R09570, EC 1.14.19.9)
* 4,4'-Diapophytoene + 4 FAD <=> 4,4'-Diapolycopene + 4 this compound (R09690, EC 1.3.8.2)
* 4,4'-Diapophytoene + FAD <=> 4,4'-Diapophytofluene + this compound (R09719, EC 1.3.8.2)
* 4,4'-Diapophytofluene + FAD <=> 4,4'-Diapo-zeta-carotene + this compound (R09744, EC 1.3.8.2)
* 4,4'-Diapo-zeta-carotene + FAD <=> 4,4'-Diaponeurosporene + this compound (R09745, EC 1.3.8.2)
* 4,4'-Diaponeurosporene + FAD <=> 4,4'-Diapolycopene + this compound (R09746, EC 1.3.8.2)
* this compound + NAD+ <=> FAD + NADH + H+ (R09748, EC 1.5.1.36, 1.5.1.37)
* trans,octacis-Decaprenylphospho-beta-D-ribofuranose + FAD <=> trans,octacis-Decaprenylphospho-beta-D-erythro-pentofuranosid-2-ulose + this compound (R10112, EC 1.1.98.3)
* L-Proline + FAD <=> (S)-1-Pyrroline-5-carboxylate + this compound (R10507, EC 1.5.-.-)
* (S)-3-Chloro-beta-tyrosyl-[pcp] + this compound + Oxygen <=> (S)-3-Chloro-4,5-dihydroxy-beta-phenylalanyl-[pcp] + FAD + H2O (R10731, EC 1.14.14.15)
* Monodechloroaminopyrrolnitrin + this compound + Cl- + Oxygen + H+ <=> Aminopyrrolnitrin + FAD + 2 H2O (R11106, EC 1.14.19.-)
* Gentamicin X2 + FAD <=> 6'-Oxogentamicin X2 + this compound (R11295)
* Antibiotic G-418 + FAD <=> 6'-Oxo-G418 + this compound (R11296)
* Resorcinol + this compound + Oxygen <=> Benzene-1,2,4-triol + FAD + H2O (R11348, EC 1.14.14.27)
* (S)-beta-Tyrosyl-[pcp] + this compound + Cl- + Oxygen + H+ <=> (S)-3-Chloro-beta-tyrosyl-[pcp] + FAD + 2 H2O (R11368, EC 1.14.19.-)
* (R)-2-Aza-beta-tyrosyl-[pcp] + this compound + Cl- + Oxygen + H+ <=> (R)-2-Aza-3-chloro-beta-tyrosyl-[pcp] + FAD + 2 H2O (R11393, EC 1.14.19.-)
* Squalene + FAD + H2O <=> Hydroxysqualene + this compound (R11401, EC 1.17.8.1)
* 2-Methylpropanamine + this compound + Oxygen <=> N-(2-Methylpropanyl)hydroxylamine + FAD + H2O (R11403, EC 1.14.14.30)
* Tetracycline + this compound + Cl- + Oxygen + H+ <=> Chlortetracycline + FAD + 2 H2O (R11478, EC 1.14.19.49)
* Phenol + this compound + Oxygen <=> Catechol + FAD + H2O (R11653, EC 1.14.14.20)
* 2-Methyl-3-n-amyl-dihydropyrrole + FAD <=> 2-Methyl-3-n-amyl-pyrrole + this compound (R11661)
* Pyrrole-2-carbonyl-[pcp] + this compound + Cl- + Oxygen <=> 5-Chloro-1H-pyrrole-2-carbonyl-[peptidyl-carrier protein] + FAD + 2 H2O (R12021, EC 1.14.19.56)
* 5-Chloro-1H-pyrrole-2-carbonyl-[peptidyl-carrier protein] + this compound + Cl- + Oxygen <=> 4,5-Dichloro-1H-pyrrole-2-carbonyl-[peptidyl-carrier protein] + FAD + 2 H2O (R12022, EC 1.14.19.56)
* Pyrrole-2-carbonyl-[pcp] + 2 this compound + 2 Cl- + 2 Oxygen <=> 4,5-Dichloro-1H-pyrrole-2-carbonyl-[peptidyl-carrier protein] + 2 FAD + 4 H2O (R12023, EC 1.14.19.56)
* Pyrrole-2-carbonyl-[pcp] + this compound + Bromide + Oxygen <=> 5-Bromo-1H-pyrrole-2-carbonyl-[peptidyl-carrier protein] + FAD + 2 H2O (R12027, EC 1.14.19.57)
* 5-Bromo-1H-pyrrole-2-carbonyl-[peptidyl-carrier protein] + this compound + Bromide + Oxygen <=> 4,5-Dibromo-1H-pyrrole-2-carbonyl-[peptidyl-carrier protein] + FAD + 2 H2O (R12028, EC 1.14.19.57)
* 4,5-Dibromo-1H-pyrrole-2-carbonyl-[peptidyl-carrier protein] + this compound + Bromide + Oxygen <=> 3,4,5-Tribromo-1H-pyrrole-2-carbonyl-[peptidyl-carrier protein] + FAD + 2 H2O (R12029, EC 1.14.19.57)
* Pyrrole-2-carbonyl-[pcp] + 3 this compound + 3 Bromide + 3 Oxygen <=> 3,4,5-Tribromo-1H-pyrrole-2-carbonyl-[peptidyl-carrier protein] + 3 FAD + 6 H2O (R12030, EC 1.14.19.57)
* L-Tryptophan + this compound + Cl- + Oxygen + H+ <=> 5-Chloro-L-tryptophan + FAD + 2 H2O (R12031, EC 1.14.19.58)
* L-Tryptophan + this compound + Cl- + Oxygen + H+ <=> 6-Chloro-L-tryptophan + FAD + 2 H2O (R12032, EC 1.14.19.59)
* D-Tryptophan + this compound + Cl- + Oxygen + H+ <=> 6-Chloro-D-tryptophan + FAD + 2 H2O (R12033, EC 1.14.19.59)
* 7-Chloro-L-tryptophan + this compound + Cl- + Oxygen + H+ <=> 6,7-Dichloro-L-tryptophan + FAD + 2 H2O (R12034, EC 1.14.19.60)
* 3,5,6-Trichloropyridin-2-ol + this compound + Oxygen <=> 3,6-Dichloropyridine-2,5-dione + Cl- + FAD + H2O (R12617, EC 1.14.14.172)
* 3,6-Dichloropyridine-2,5-diol + this compound + Oxygen <=> 6-Chloro-3-hydroxypyridine-2,5-dione + Cl- + FAD + H2O (R12618, EC 1.14.14.172)
* 6-Chloropyridine-2,3,5-triol + this compound + Oxygen <=> 3,6-Dihydroxypyridine-2,5-dione + Cl- + FAD + H2O (R12619, EC 1.14.14.172)
* 2,4,6-Trichlorophenol + this compound + Oxygen <=> 2-Chloro-6-hydroxy-1,4-benzoquinone + 2 Cl- + FAD (R13143, EC 1.14.14.173)
* 1'-Carboxy-chondrochloren A + FAD <=> Chondrochloren A + CO2 + this compound (R13351, EC 4.1.1.129)
* 1'-Carboxy-chondrochloren B + FAD <=> Chondrochloren B + CO2 + this compound (R13352, EC 4.1.1.129)

[Pathways]
* Riboflavin metabolism (map00740)
* Metabolic pathways (map01100)
* Biosynthesis of cofactors (map01240)
* Thermogenesis (map04714)

Name of this compound: FADH2
KEGG compound C01352

[Cross-references]
* PubChem: 4556
* ChEBI: 17877
* PDB-CCD: FDA[PDBj]
* NIKKAJI: J792.632D
